Type: chemical
Organism: Homo sapiens

Targets:
[this chemical] increases the expression of SLC5A5 (indirect). PMID 16257484
[this chemical] up-regulates the activity of HCAR2 by chemical activation. PMID 27551952
[this chemical] up-regulates the activity of NR1I2 by chemical activation. PMID 27551952

Regulator: bis(2-ethylhexyl) phthalate
Identifier: CHEBI:17747